# rpm-1 (E3 ubiquitin-protein ligase rpm-1)

Organism: Caenorhabditis elegans
Source: UbiBrowser, known E3 ligase substrates

E3 family: RING

Substrates (2):
- dlk-1 (Mitogen-activated protein kinase kinase kinase dlk-1): PMID 22199232
- unc-51 (Serine/threonine-protein kinase unc-51): PMID 31676756
